Variant: CD55 mutation
KEGG variant 1604v1, Homo sapiens
Type: Loss of function
Gene: CD55  CD55 molecule (Cromer blood group)

Variations:
* mutations; OmimVar: 125240

Networks:
* Complement cascade (nt06513)

Diseases:
* Complement regulatory protein defects (H00106)

References:
* Ozen A et al. CD55 Deficiency, Early-Onset Protein-Losing Enteropathy, and Thrombosis. N Engl J Med 377:52-61 (2017) doi:10.1056/NEJMoa1615887
